Phenanthrene-4,5-dicarboxylate (cpd19518) in ModelSEED biochemistry

formula C16H8O4, charge -2, mass 266.0; SMILES O=C([O-])c1cccc2ccc3cccc(C(=O)[O-])c3c12; InChIKey RAGXPRCIICFJIK-UHFFFAOYSA-L

KEGG C18252

Formed in:
- O2 + 4,5-Dihydroxypyrene => 2 H+ + Phenanthrene-4,5-dicarboxylate (rxn16025, EC 1.13.11.-)
- Pyrene-4,5-dione => Phenanthrene-4,5-dicarboxylate (rxn16080, EC 1.6.-.-)
Consumed in:
- H+ + Phenanthrene-4,5-dicarboxylate <=> CO2 + Phenanthrene-4-carboxylate (rxn16026, EC 4.1.1.-)